Enhanced Resistance to Sclerotinia sclerotiorum in Brassica rapa by Activating Host Immunity through Exogenous Verticillium dahliae Aspf2-like Protein (VDAL) Treatment
Enhanced Resistance to Sclerotinia sclerotiorum in Brassica rapa by Activating Host Immunity through Exogenous Verticillium dahliae Aspf2-like Protein (VDAL) Treatment. Shufang Jiang, et al. Int J Mol Sci. 2022 Nov;23(22):13958. PMC9694685, F10

Metabolism and signaling pathway map. Abbreviations: AUX1, auxin transporter-like protein; AUX/IAA, auxin-responsive protein IAA; GH3, indole-3-acetic acid-amido synthetase GH3; SAUR, auxin-responsive protein SAUR; ETR/ ERS, ethylene receptor 1; CTR1, MAPKKK serine/threonine-protein kinase CTR1; MKK9, mitogen-activated protein kinase kinase 9; MPK3/6, mitogen-activated protein kinase 3/6; EIN3/EIL, ethylene-insensitive 3-like 3 protein; ERF94, ethylene-responsive transcription factor 94; PYR/PYL, abscisic acid receptor PYR/PYL; PP2C, protein phosphatase 2C; SnRK2, serine/threonine-protein kinase SRK2; MAP3K17/18, mitogen-activated protein kinase kinase kinase 17/18; MKK3, mitogen-activated protein kinase kinase 3; MAPK7/14, mitogen-activated protein kinase 7/14; CDPK, calcium-dependent protein kinase; RBOHD, respiratory burst oxidase homolog D; CNGCS, cyclic nucleotide-gated ion channel; CaM/CML, calmodulin and calmodulin-like protein; NOS, NO-associated protein 1; Pti13, PTI1-like tyrosine protein kinase 3; and MYB30, transcription factor MYB30. The signaling components indicated by the boxes filled with the red color were up-regulated by VDAL, whereas those denoted by the boxes filled with the green color were down-regulated by VDAL. The signaling components indicated by the boxes filled with the light blue color were not affected by VDAL.
